Exchange and demand reactions in Sinorhizobium meliloti 1021
Subsystem of OptFlux repository model iHZ565, a genome-scale metabolic model of Sinorhizobium meliloti 1021. It holds 12 reactions.

Boundary reactions, extra_organism, enters the system: Succinate; Phosphate.
Boundary reactions, extra_organism, both ways: Fe2+; [NifS]-SH; CO2; Sulfate; O2; H2O; H+; Magnesium; Cob(I)alamin.
Boundary reactions, extra_organism, leaves the system: Ammonia.